# O1a-O2b:*-P1b:C1b-C1b (part 2 of 2)
KEGG reaction class RC00017 (atom-type changes at the reaction centre, the different atoms and the matched atoms)

[Reactions]
  1-(1-Alkenyl)-sn-glycero-3-phosphoethanolamine + H2O <=> 1-(1-Alkenyl)-sn-glycerol + Ethanolamine phosphate (R07380)
  O-1-Alk-1-enyl-2-acyl-sn-glycero-3-phosphoethanolamine + H2O <=> 1-Alkenyl-2-acylglycerol + Ethanolamine phosphate (R07381)
  2-Acyl-1-(1-alkenyl)-sn-glycero-3-phosphate + H2O <=> 1-Alkenyl-2-acylglycerol + Orthophosphate (R07383)
  O-1-Alk-1-enyl-2-acyl-sn-glycero-3-phosphoethanolamine + CMP <=> 1-Alkenyl-2-acylglycerol + CDP-ethanolamine (R07384)
  O-1-Alk-1-enyl-2-acyl-sn-glycero-3-phosphoethanolamine + H2O <=> 2-Acyl-1-(1-alkenyl)-sn-glycero-3-phosphate + Ethanolamine (R07385)
  O-1-Alk-1-enyl-2-acyl-sn-glycero-3-phosphoethanolamine + Choline <=> Plasmenylcholine + Ethanolamine (R07386)
  1-(1-Alkenyl)-sn-glycero-3-phosphoethanolamine + H2O <=> 1-(1-Alkenyl)-sn-glycero-3-phosphate + Ethanolamine (R07388)
  1-Alkyl-2-acylglycerol + CDP-choline <=> 1-Radyl-2-acyl-sn-glycero-3-phosphocholine + CMP (R07389)
  2 Phosphatidylglycerol <=> Cardiolipin + Glycerol (R07390)
  6-(alpha-D-Glucosaminyl)-1-phosphatidyl-1D-myo-inositol <=> 6-(alpha-D-Glucosaminyl)-1D-myo-inositol 1,2-cyclic phosphate + 1,2-Diacyl-sn-glycerol (R07635)
  Protein N(pi)-phospho-L-histidine + Ascorbate <=> Protein histidine + L-Ascorbate 6-phosphate (R07671)
  N6-(delta2-Isopentenyl)-adenosine 5'-monophosphate + H2O <=> Isopentenyl adenosine + Orthophosphate (R08069)
  trans-Zeatin riboside monophosphate + H2O <=> trans-Zeatin riboside + Orthophosphate (R08070)
  Dihydrozeatin riboside monophosphate + H2O <=> Dihydrozeatin riboside + Orthophosphate (R08071)
  cis-Zeatin riboside monophosphate + H2O <=> cis-Zeatin riboside + Orthophosphate (R08079)
  Phosphatidylethanolamine + G00149 <=> 1,2-Diacyl-sn-glycerol + G13044 (R08107)
  Fructoselysine + ATP <=> Fructoselysine 6-phosphate + ADP (R08124)
  trans,trans-Farnesyl diphosphate + 2 H2O <=> (2E,6E)-Farnesol + 2 Orthophosphate (R08144)
  L-Seryl-tRNA(Sec) + ATP <=> O-Phosphoseryl-tRNA(Sec) + ADP (R08223)
  5-Fluorouridine + ATP <=> 5-Fluorouridine monophosphate + ADP (R08232)
  5-Fluorodeoxyuridine + ATP <=> 5-Fluorodeoxyuridine monophosphate + ADP (R08233)
  N-Acetyl-D-galactosamine + Protein N(pi)-phospho-L-histidine <=> N-Acetyl-D-galactosamine 6-phosphate + Protein histidine (R08366)
  D-Galactosamine + Protein N(pi)-phospho-L-histidine <=> D-Galactosamine 6-phosphate + Protein histidine (R08367)
  Geranyl diphosphate + H2O <=> Geraniol + Diphosphate (R08396)
  Acyl phosphate + D-Glucose <=> Carboxylate + D-Glucose 6-phosphate (R08404)
  Acyl phosphate + D-Mannose <=> Carboxylate + D-Mannose 6-phosphate (R08405)
  Acyl phosphate + D-Fructose <=> Carboxylate + D-Fructose 6-phosphate (R08406)
  Acyl phosphate + D-Fructose <=> Carboxylate + D-Fructose 1-phosphate (R08407)
  D-Fructose 1-phosphate + H2O <=> D-Fructose + Orthophosphate (R08548)
  N-Acetylmuramate + Protein N(pi)-phospho-L-histidine <=> N-Acetylmuramic acid 6-phosphate + Protein histidine (R08559)
  CTP + Riboflavin <=> CDP + FMN (R08574)
  DL-Glycerol 1-phosphate + H2O <=> Glycerol + Orthophosphate (R08658)
  trans,trans-Farnesyl diphosphate + H2O <=> (2E,6E)-Farnesol + Diphosphate (R08697)
  5''-Phosphoribostamycin + H2O <=> Ribostamycin + Orthophosphate (R08899)
  N-Acylsphingosine + Phosphatidylcholine <=> Sphingomyelin + 1,2-Diacyl-sn-glycerol (R08969)
  beta-D-Fructofuranosyl-alpha-D-mannopyranoside 6F-phosphate + H2O <=> beta-D-Fructofuranosyl-alpha-D-mannopyranoside + Orthophosphate (R08982)
  Geranylgeranyl diphosphate + H2O <=> Geranylgeraniol + Diphosphate (R08993)
  beta-D-Fructose 6-phosphate + ADP <=> beta-D-Fructose 1,6-bisphosphate + AMP (R09084)
  alpha-D-Glucose + ADP <=> alpha-D-Glucose 6-phosphate + AMP (R09085)
  beta-D-Glucose + ADP <=> beta-D-Glucose 6-phosphate + AMP (R09086)
  ATP + (R)-Pantoate <=> ADP + (R)-4-Phosphopantoate (R09378)
  7,8-Didemethyl-8-hydroxy-5-deazariboflavin + (2S)-Lactyl-2-diphospho-5'-guanosine <=> Coenzyme F420-0 + GMP (R09398)
  2,3-Bisphospho-D-glycerate + H2O <=> 2-Phospho-D-glycerate + Orthophosphate (R09532)
  UDP-D-xylose + 3-O-alpha-D-Mannopyranosyl-alpha-D-mannopyranose <=> UMP + 3-O-(6-O-alpha-D-Xylosylphospho-alpha-D-mannopyranosyl)-alpha-D-mannopyranose (R09642)
  2-O-(alpha-D-Glucopyranosyl)-3-phospho-D-glycerate + H2O <=> 2-O-(alpha-D-Glucopyranosyl)-D-glycerate + Orthophosphate (R09664)
  D-glycero-alpha-D-manno-Heptose 1,7-bisphosphate + H2O <=> D-glycero-alpha-D-manno-Heptose 1-phosphate + Orthophosphate (R09771)
  (2E,6E)-Farnesol + CTP <=> trans,trans-Farnesyl phosphate + CDP (R09849)
  CTP + 1,2-Diacyl-sn-glycerol <=> CDP + Phosphatidate (R09944)
  CDP-2,3-bis-(O-geranylgeranyl)-sn-glycerol + L-Serine <=> CMP + 2,3-Bis-(O-geranylgeranyl)-sn-glycero-1-phospho-L-serine (R10255)
  2-Amino-2-deoxy-D-gluconate + Protein N(pi)-phospho-L-histidine <=> D-Glucosaminate-6-phosphate + Protein histidine (R10407)
  CDP-2,3-bis-(O-phytanyl)-sn-glycerol + L-Serine <=> CMP + 2,3-Bis-(O-phytanyl)-sn-glycero-1-phospho-L-serine (R10441)
  Maltose 6'-phosphate + H2O <=> Maltose + Orthophosphate (R10486)
  7-Methylguanosine 5'-phosphate + H2O <=> N7-Methylguanosine + Orthophosphate (R10546)
  Kanosamine 6-phosphate + H2O <=> Kanosamine + Orthophosphate (R10547)
  CTP + Phytol <=> CDP + Phytyl phosphate (R10659)
  Pantetheine 4'-phosphate + H2O <=> Pantetheine + Orthophosphate (R10748)
  Deoxynucleoside 5'-phosphate + H2O <=> Deoxynucleoside + Orthophosphate (R10776)
  (R)-Mevalonate 3-phosphate + ATP <=> (R)-Mevalonate 3,5-bisphosphate + ADP (R10780)
  Phosphatidylglycerol + alpha-Kojibiosyldiacylglycerol <=> 1,2-Diacyl-sn-glycerol + Glycerophosphoglycoglycerolipid (R10849)
  1-Phosphatidyl-1D-myo-inositol 4-phosphate + H2O <=> 1D-myo-Inositol 1,4-bisphosphate + 1,2-Diacyl-sn-glycerol (R10952)
  ATP + 6-Deoxy-6-sulfo-D-fructose <=> ADP + 6-Deoxy-6-sulfo-D-fructose 1-phosphate (R10970)
  Phosphatidylglycerol + Phosphatidylethanolamine <=> Cardiolipin + Ethanolamine (R11062)
  Protein N(pi)-phospho-L-histidine + 2-O-(alpha-D-Mannosyl)-D-glycerate <=> Protein histidine + 2-O-(6-Phospho-alpha-mannosyl)-D-glycerate (R11169)
  Protein N(pi)-phospho-L-histidine + Chitobiose <=> Protein histidine + N,N'-Diacetylchitobiose 6'-phosphate (R11170)
  Protein N(pi)-phospho-L-histidine + D-Galactose <=> Protein histidine + D-Galactose 6-phosphate (R11171)
  Protein N(pi)-phospho-L-histidine + Cellobiose <=> Protein histidine + 6-Phospho-beta-D-glucosyl-(1,4)-D-glucose (R11172)
  Adenosylcobalamin 5'-phosphate + H2O <=> Cobamide coenzyme + Orthophosphate (R11173)
  Pseudouridine 5'-phosphate + H2O <=> Pseudouridine + Orthophosphate (R11180)
  ATP + (S)-4,5-Dihydroxypentane-2,3-dione <=> ADP + (4S)-4-Hydroxy-5-phosphooxypentane-2,3-dione (R11183)
  ATP + Acarbose <=> ADP + Acarbose 7IV-phosphate (R11184)
  ATP + 2-epi-5-epi-Valiolone <=> ADP + 2-epi-5-epi-Valiolone 7-phosphate (R11185)
  Phosphatidylethanolamine + KDO2-lipid A <=> 1,2-Diacyl-sn-glycerol + PEtN-KDO2-lipid A (R11204)
  Phosphatidylethanolamine + KDO2-lipid IVA <=> 1,2-Diacyl-sn-glycerol + PEtN-KDO2-lipid IV(A) (R11205)
  Valienone + ATP <=> Valienone 7-phosphate + ADP (R11234)
  Validoxylamine A 7'-phosphate + H2O <=> Validoxylamine A + Orthophosphate (R11240)
  Salbostatin 6'-phosphate + H2O <=> Salbostatin + Orthophosphate (R11251)
  5''-Phosphoribosylparomamine + H2O <=> 5-Ribosylparomamine + Orthophosphate (R11281)
  Acarbose 7IV-phosphate <=> Acarbose (R11305)
  ATP + 3-O-[N-Acetyl-beta-D-galactosaminyl-(1->3)-N-acetyl-beta-D-glucosaminyl-(1->4)-alpha-D-mannosyl]-L-threonyl-[protein] <=> ADP + 3-O-[N-Acetyl-beta-D-galactosaminyl-(1->3)-N-acetyl-beta-D-glucosaminyl-(1->4)-alpha-D-(6-phospho)mannosyl]-L-threonyl-[protein] (R11400)
  ATP + Validone <=> ADP + Validone 7-phosphate (R11406)
  3-Deoxy-D-glycero-D-galacto-non-2-ulopyranosonate 9-phosphate + H2O <=> 3-Deoxy-D-glycero-D-galacto-non-2-ulopyranosonate + Orthophosphate (R11440)
  ATP + D-Erythrulose <=> ADP + D-Erythrulose 4-phosphate (R11461)
  1-Acyl-sn-glycerol 3-phosphate + H2O <=> 1-Acylglycerol + Orthophosphate (R11527)
  ADP + alpha-D-Ribose 1-phosphate <=> AMP + D-Ribose 1,5-bisphosphate (R11535)
  ATP + Erythritol <=> ADP + D-Erythritol 1-phosphate (R11536)
  Geranyl phosphate + H2O <=> Geraniol + Orthophosphate (R11552)
  ATP + 3-Dehydro-L-erythronate <=> ADP + 3-Dehydro-4-phospho-L-erythronate (R11706)
  ATP + 3-Dehydro-L-threonate <=> ADP + 3-Dehydro-4-phospho-D-erythronate (R11707)
  ATP + D-Threonate <=> ADP + 4-Phospho-D-threonate (R11784)
  N-Acetylmuramic acid 6-phosphate + H2O <=> N-Acetylmuramate + Orthophosphate (R11785)
  ATP + D-Erythronate <=> ADP + 4-Phospho-D-erythronate (R11803)
  8-Amino-8-demethylriboflavin 5'-phosphate + H2O <=> 8-Amino-8-demethylriboflavin + Orthophosphate (R12114)
  ATP + 5-Amino-1-(beta-D-ribosyl)imidazole <=> ADP + Aminoimidazole ribotide (R12245)
  ADP + L-Serine <=> AMP + O-Phospho-L-serine (R12342)
  ATP + L-Serine <=> ADP + O-Phospho-L-serine (R12344)
  ADP + D-Glucosamine <=> AMP + D-Glucosamine 6-phosphate (R12594)
  Enolpyruvoyl-2-diphospho-5'-guanosine + 7,8-Didemethyl-8-hydroxy-5-deazariboflavin <=> GMP + Dehydro coenzyme F420-0 (R12648)
  3-(D-Glyceryl)-diphospho-5'-guanosine + 7,8-Didemethyl-8-hydroxy-5-deazariboflavin <=> GMP + 3PG-factor 420-0 (R12649)
  Heptaprenylglyceryl phosphate + H2O <=> Heptaprenylglycerol + Orthophosphate (R12700)
  Phosphatidylethanolamine + G13044 <=> 1,2-Diacyl-sn-glycerol + G13152 (R12702)
  Prenol + ATP <=> Dimethylallyl phosphate + ADP (R12897)
  2'-Deoxyinosine 5'-phosphate + H2O <=> Deoxyinosine + Orthophosphate (R12958)
  alpha-D-Ribose 1-phosphate + ATP <=> D-Ribose 1,5-bisphosphate + ADP (R13089)
  D-Ribulose 1,5-bisphosphate + H2O <=> D-Ribulose 1-phosphate + Orthophosphate (R13090)
  ATP + N-Acetylmuramate <=> ADP + N-Acetylmuramic acid 6-phosphate (R13489)
  Chrysanthemyl diphosphate + H2O <=> Chrysanthemol + Diphosphate (R13653)

[Pathways]
  Glycolysis / Gluconeogenesis (rn00010)
  Pentose phosphate pathway (rn00030)
  Pentose and glucuronate interconversions (rn00040)
  Fructose and mannose metabolism (rn00051)
  Galactose metabolism (rn00052)
  Ascorbate and aldarate metabolism (rn00053)
  Purine metabolism (rn00230)
  Pyrimidine metabolism (rn00240)
  Glycine, serine and threonine metabolism (rn00260)
  Cysteine and methionine metabolism (rn00270)
  Carbapenem biosynthesis (rn00332)
  Histidine metabolism (rn00340)
  Selenocompound metabolism (rn00450)
  D-Amino acid metabolism (rn00470)
  Starch and sucrose metabolism (rn00500)
  N-Glycan biosynthesis (rn00510)
  Amino sugar and nucleotide sugar metabolism (rn00520)
  Streptomycin biosynthesis (rn00521)
  Neomycin, kanamycin and gentamicin biosynthesis (rn00524)
  Acarbose and validamycin biosynthesis (rn00525)
  Biosynthesis of various nucleotide sugars (rn00541)
  Peptidoglycan biosynthesis (rn00550)
  Teichoic acid biosynthesis (rn00552)
  Glycerolipid metabolism (rn00561)
  Inositol phosphate metabolism (rn00562)
  Glycerophospholipid metabolism (rn00564)
  Ether lipid metabolism (rn00565)
  Sulfoquinovose metabolism (rn00566)
  Sphingolipid metabolism (rn00600)
  Glyoxylate and dicarboxylate metabolism (rn00630)
  Methane metabolism (rn00680)
  Carbon fixation by Calvin cycle (rn00710)
  Thiamine metabolism (rn00730)
  Riboflavin metabolism (rn00740)
  Vitamin B6 metabolism (rn00750)
  Nicotinate and nicotinamide metabolism (rn00760)
  Pantothenate and CoA biosynthesis (rn00770)
  Folate biosynthesis (rn00790)
  Porphyrin metabolism (rn00860)
  Terpenoid backbone biosynthesis (rn00900)
  Monoterpenoid biosynthesis (rn00902)
  Diterpenoid biosynthesis (rn00904)
  Zeatin biosynthesis (rn00908)
  Sesquiterpenoid and triterpenoid biosynthesis (rn00909)
  Aminoacyl-tRNA biosynthesis (rn00970)
  Biosynthesis of various siderophores (rn00975)
  Insect hormone biosynthesis (rn00981)
  Drug metabolism - other enzymes (rn00983)
  Biosynthesis of various antibiotics (rn00998)
  Biosynthesis of ansamycins (rn01051)
  Metabolic pathways (rn01100)
  Biosynthesis of secondary metabolites (rn01110)
  Microbial metabolism in diverse environments (rn01120)
  Carbon metabolism (rn01200)
  Biosynthesis of amino acids (rn01230)
  Nucleotide metabolism (rn01232)
  Biosynthesis of cofactors (rn01240)
  Biosynthesis of nucleotide sugars (rn01250)

[Orthologs]
  hexokinase [EC:2.7.1.1] (K00844)
  glucokinase [EC:2.7.1.2] (K00845)
  ketohexokinase [EC:2.7.1.3] (K00846)
  fructokinase [EC:2.7.1.4] (K00847)
  rhamnulokinase [EC:2.7.1.5] (K00848)
  6-phosphofructokinase 1 [EC:2.7.1.11] (K00850)
  gluconokinase [EC:2.7.1.12] (K00851)
  ribokinase [EC:2.7.1.15] (K00852)
  phosphoribulokinase [EC:2.7.1.19] (K00855)
  adenosine kinase [EC:2.7.1.20] (K00856)
  thymidine kinase [EC:2.7.1.21] (K00857)
  riboflavin kinase [EC:2.7.1.26] (K00861)
  erythritol kinase (D-erythritol 1-phosphate-forming) [EC:2.7.1.215] (K00862)
  triose/dihydroxyacetone kinase / FAD-AMP lyase (cyclizing) [EC:2.7.1.28 2.7.1.29 4.6.1.15] (K00863)
  glycerol kinase [EC:2.7.1.30] (K00864)
  choline kinase [EC:2.7.1.32] (K00866)
  type I pantothenate kinase [EC:2.7.1.33] (K00867)
  pyridoxine kinase [EC:2.7.1.35] (K00868)
  mevalonate kinase [EC:2.7.1.36] (K00869)
  homoserine kinase [EC:2.7.1.39] (K00872)
  2-dehydro-3-deoxygluconokinase [EC:2.7.1.45] (K00874)
  uridine kinase [EC:2.7.1.48] (K00876)
  hydroxymethylpyrimidine/phosphomethylpyrimidine kinase / thiaminase [EC:2.7.1.49 2.7.4.7 3.5.99.2] (K00877)
  hydroxyethylthiazole kinase [EC:2.7.1.50] (K00878)
  L-fuculokinase [EC:2.7.1.51] (K00879)
  L-xylulokinase [EC:2.7.1.53] (K00880)
  allose kinase [EC:2.7.1.55] (K00881)
  1-phosphofructokinase [EC:2.7.1.56] (K00882)
  2-dehydro-3-deoxygalactonokinase [EC:2.7.1.58] (K00883)
  N-acetylglucosamine kinase [EC:2.7.1.59] (K00884)
  N-acylmannosamine kinase [EC:2.7.1.60] (K00885)
  polyphosphate glucokinase [EC:2.7.1.63] (K00886)
  undecaprenol kinase [EC:2.7.1.66] (K00887)
  inosine kinase [EC:2.7.1.73] (K00892)
  deoxycitidine/deoxyadenosine/deoxyguanosine kinase [EC:2.7.1.74 2.7.1.76 2.7.1.113] (K00893)
  ethanolamine kinase [EC:2.7.1.82] (K00894)
  diphosphate-dependent phosphofructokinase [EC:2.7.1.90] (K00895)
  diacylglycerol kinase (ATP) [EC:2.7.1.107] (K00901)
  dolichol kinase [EC:2.7.1.108] (K00902)
  deoxyguanosine kinase [EC:2.7.1.113] (K00904)
  tagatose 6-phosphate kinase [EC:2.7.1.144] (K00917)
  ADP-dependent phosphofructokinase/glucokinase [EC:2.7.1.146 2.7.1.147] (K00918)
  hydroxymethylpyrimidine/phosphomethylpyrimidine kinase [EC:2.7.1.49 2.7.4.7] (K00941)
  thiamine pyrophosphokinase [EC:2.7.6.2] (K00949)
  2-amino-4-hydroxy-6-hydroxymethyldihydropteridine diphosphokinase [EC:2.7.6.3] (K00950)
  ethanolaminephosphotransferase [EC:2.7.8.1] (K00993)
  diacylglycerol cholinephosphotransferase [EC:2.7.8.2] (K00994)
  CDP-diacylglycerol---glycerol-3-phosphate 3-phosphatidyltransferase [EC:2.7.8.5] (K00995)
  CDP-diacylglycerol---serine O-phosphatidyltransferase [EC:2.7.8.8] (K00998)
  phosphatidylcholine synthase [EC:2.7.8.24] (K01004)
  alkaline phosphatase [EC:3.1.3.1] (K01077)
  acid phosphatase [EC:3.1.3.2] (K01078)
  phosphoserine phosphatase [EC:3.1.3.3] (K01079)
  phosphatidate phosphatase [EC:3.1.3.4] (K01080)
  5'-nucleotidase [EC:3.1.3.5] (K01081)
  glucose-6-phosphatase [EC:3.1.3.9] (K01084)
  fructose-1,6-bisphosphatase I / sedoheptulose-1,7-bisphosphatase [EC:3.1.3.11 3.1.3.37] (K01086)
  trehalose 6-phosphate phosphatase [EC:3.1.3.12] (K01087)
  imidazoleglycerol-phosphate dehydratase / histidinol-phosphatase [EC:4.2.1.19 3.1.3.15] (K01089)
  phosphoglycolate phosphatase [EC:3.1.3.18] (K01091)
  4-phytase / acid phosphatase [EC:3.1.3.26 3.1.3.2] (K01093)
  phosphatidylglycerophosphatase [EC:3.1.3.27] (K01094)
  phosphatidylglycerophosphatase A [EC:3.1.3.27] (K01095)
  phosphatidylglycerophosphatase B [EC:3.1.3.27 3.6.1.75 3.1.3.4 3.6.1.27] (K01096)
  N-acylneuraminate-9-phosphatase [EC:3.1.3.29] (K01097)
  sedoheptulose-bisphosphatase [EC:3.1.3.37] (K01100)
  alkaline phosphatase D [EC:3.1.3.1] (K01113)
  phospholipase C [EC:3.1.4.3] (K01114)
  phospholipase D1/2 [EC:3.1.4.4] (K01115)
  phosphatidylinositol phospholipase C, gamma-1 [EC:3.1.4.11] (K01116)
  sphingomyelin phosphodiesterase [EC:3.1.4.12] (K01117)
  ectonucleotide pyrophosphatase/phosphodiesterase family member 2 [EC:3.1.4.39] (K01122)
  sphingomyelin phosphodiesterase D [EC:3.1.4.41] (K01123)
  glycerophosphoryl diester phosphodiesterase [EC:3.1.4.46] (K01126)
  dGTPase [EC:3.1.5.1] (K01129)
  fructose 1,6-bisphosphate aldolase/phosphatase [EC:4.1.2.13 3.1.3.11] (K01622)
  threonine synthase [EC:4.2.3.1] (K01733)
  1-phosphatidylinositol phosphodiesterase [EC:4.6.1.13] (K01771)
  biotin---[acetyl-CoA-carboxylase] ligase / type III pantothenate kinase [EC:6.3.4.15 2.7.1.33] (K01947)
  phosphoserine / homoserine phosphotransferase [EC:3.1.3.3 2.7.1.39] (K02203)
  homoserine kinase type II [EC:2.7.1.39] (K02204)
  alpha-ribazole phosphatase [EC:3.1.3.73] (K02226)
  fructose-1,6-bisphosphatase II [EC:3.1.3.11] (K02446)
  5'-nucleotidase [EC:3.1.3.5] (K02566)
  N-acetylgalactosamine PTS system EIIA component [EC:2.7.1.-] (K02744)
  N-acetylgalactosamine PTS system EIIB component [EC:2.7.1.-] (K02745)
  N-acetylgalactosamine PTS system EIIC component (K02746)
  N-acetylgalactosamine PTS system EIID component (K02747)
  alpha-glucoside PTS system EIICB component [EC:2.7.1.208 2.7.1.-] (K02750)
  beta-glucoside (arbutin/salicin/cellobiose) PTS system EIICB component [EC:2.7.1.-] (K02753)
  cellobiose PTS system EIIA component [EC:2.7.1.196 2.7.1.205] (K02759)
  cellobiose PTS system EIIB component [EC:2.7.1.196 2.7.1.205] (K02760)
  cellobiose PTS system EIIC component (K02761)
  D-glucosamine PTS system EIICBA component [EC:2.7.1.-] (K02765)
  fructose PTS system EIIA component [EC:2.7.1.202] (K02768)
  fructose PTS system EIIB component [EC:2.7.1.202] (K02769)
  fructose PTS system EIIBC or EIIC component [EC:2.7.1.202] (K02770)
  fructose PTS system EIID component (K02771)
  galactitol PTS system EIIA component [EC:2.7.1.200] (K02773)
  galactitol PTS system EIIB component [EC:2.7.1.200] (K02774)
  galactitol PTS system EIIC component (K02775)
  sugar PTS system EIIA component [EC:2.7.1.-] (K02777)
  glucose PTS system EIIB component [EC:2.7.1.199] (K02778)
  glucose PTS system EIICB or EIICBA component [EC:2.7.1.199] (K02779)
  glucitol/sorbitol PTS system EIIA component [EC:2.7.1.198] (K02781)
  glucitol/sorbitol PTS system EIIB component [EC:2.7.1.198] (K02782)
  glucitol/sorbitol PTS system EIIC component (K02783)
  lactose PTS system EIIA component [EC:2.7.1.207] (K02786)
  lactose PTS system EIICB component [EC:2.7.1.207] (K02788)
  maltose/glucose PTS system EIICB component [EC:2.7.1.199 2.7.1.208] (K02791)
  mannose PTS system EIIA component [EC:2.7.1.191] (K02793)
  mannose PTS system EIIAB component [EC:2.7.1.191] (K02794)
  mannose PTS system EIIC component (K02795)
  mannose PTS system EIID component (K02796)
  mannitol PTS system EIIA component [EC:2.7.1.197] (K02798)
  mannitol PTS system EIICBA or EIICB component [EC:2.7.1.197] (K02800)
  N-acetylglucosamine PTS system EIICBA or EIICB component [EC:2.7.1.193] (K02804)
  sucrose PTS system EIIBCA or EIIBC component [EC:2.7.1.211] (K02810)
  trehalose PTS system EIIBC or EIIBCA component [EC:2.7.1.201] (K02819)
  ascorbate PTS system EIIA or EIIAB component [EC:2.7.1.194] (K02821)
  ascorbate PTS system EIIB component [EC:2.7.1.194] (K02822)
  multiple inositol-polyphosphate phosphatase / 2,3-bisphosphoglycerate 3-phosphatase [EC:3.1.3.62 3.1.3.80] (K03103)
  3-deoxy-D-manno-octulosonate 8-phosphate phosphatase (KDO 8-P phosphatase) [EC:3.1.3.45] (K03270)
  D-glycero-D-manno-heptose 1,7-bisphosphate phosphatase [EC:3.1.3.82 3.1.3.83] (K03273)
  5-dehydro-2-deoxygluconokinase [EC:2.7.1.92] (K03338)
  ascorbate PTS system EIIC component (K03475)
  type III pantothenate kinase [EC:2.7.1.33] (K03525)
  5'/3'-nucleotidase [EC:3.1.3.5 3.1.3.6] (K03787)
  acid phosphatase (class B) [EC:3.1.3.2] (K03788)
  fructose-1,6-bisphosphatase I [EC:3.1.3.11] (K03841)
  fructose-1,6-bisphosphatase III [EC:3.1.3.11] (K04041)
  histidinol-phosphatase (PHP family) [EC:3.1.3.15] (K04486)
  sphingomyelin synthase / ceramide phosphoethanolamine synthase / phosphatidylethanolamine phospholipase C [EC:2.7.8.27 2.7.8.48 3.1.4.62] (K04714)
  ceramide kinase [EC:2.7.1.138] (K04715)
  sphingosine-1-phosphate phosphatase 1 [EC:3.1.3.-] (K04716)
  sphingosine-1-phosphate phosphotase 2 [EC:3.1.3.-] (K04717)
  sphingosine kinase [EC:2.7.1.91] (K04718)
  GPI ethanolamine phosphate transferase 2/3 subunit F (K05287)
  GPI ethanolamine phosphate transferase 3 subunit O [EC:2.7.-.-] (K05288)
  ethanolamine phosphate transferase 2 subunit G [EC:2.7.-.-] (K05310)
  histidinol-phosphatase [EC:3.1.3.15] (K05602)
  2-phosphoglycerate kinase [EC:2.7.2.16] (K05715)
  phosphatidylinositol phospholipase C, delta [EC:3.1.4.11] (K05857)
  phosphatidylinositol phospholipase C, beta [EC:3.1.4.11] (K05858)
  phosphatidylinositol phospholipase C, gamma-2 [EC:3.1.4.11] (K05859)
  phosphatidylinositol phospholipase C, epsilon [EC:3.1.4.11] (K05860)
  phosphatidylinositol phospholipase C, zeta [EC:3.1.4.11] (K05861)
  phosphoenolpyruvate---glycerone phosphotransferase subunit DhaK [EC:2.7.1.121] (K05878)
  phosphoenolpyruvate---glycerone phosphotransferase subunit DhaL [EC:2.7.1.121] (K05879)
  phosphoenolpyruvate---glycerone phosphotransferase subunit DhaM [EC:2.7.1.121] (K05881)
  deoxynucleoside kinase [EC:2.7.1.145] (K05961)
  glycerol-1-phosphatase [EC:3.1.3.21] (K06116)
  glycerol-1-phosphatase [EC:3.1.3.21] (K06117)
  phosphoethanolamine/phosphocholine phosphatase [EC:3.1.3.75] (K06124)
  cardiolipin synthase A/B [EC:2.7.8.-] (K06131)
  cardiolipin synthase C [EC:2.7.8.-] (K06132)
  HTH-type transcriptional regulator, transcriptional repressor of NAD biosynthesis genes [EC:2.7.7.1 2.7.1.22] (K06211)
  maltose 6'-phosphate phosphatase [EC:3.1.3.90] (K06896)
  ribosome biogenesis GTPase / thiamine phosphate phosphatase [EC:3.6.1.- 3.1.3.100] (K06949)
  5'-nucleotidase [EC:3.1.3.89] (K06952)
  pantoate kinase [EC:2.7.1.169] (K06982)
  5'-deoxynucleotidase [EC:3.1.3.89] (K07023)
  sucrose-6-phosphatase [EC:3.1.3.24] (K07024)
  mannosyl-3-phosphoglycerate phosphatase [EC:3.1.3.70] (K07026)
  diacylglycerol kinase (ATP) [EC:2.7.1.107] (K07029)
  2-amino-4-hydroxy-6-hydroxymethyldihydropteridine diphosphokinase [EC:2.7.6.3] (K07142)
  thiamine kinase [EC:2.7.1.89] (K07251)
  riboflavin kinase, archaea type [EC:2.7.1.161] (K07732)
  pyridoxal phosphatase [EC:3.1.3.74] (K07758)
  ADP-dependent glucokinase [EC:2.7.1.147] (K08074)
  2',3'-cyclic-nucleotide 2'-phosphodiesterase / 3'-nucleotidase / 5'-nucleotidase [EC:3.1.4.16 3.1.3.6 3.1.3.5] (K08693)
  5'-deoxynucleotidase [EC:3.1.3.89] (K08722)
  pyrimidine 5'-nucleotidase [EC:3.1.3.-] (K08723)
  phosphatidylserine synthase 1 [EC:2.7.8.-] (K08729)
  phosphatidylserine synthase 2 [EC:2.7.8.29] (K08730)
  ectonucleotide pyrophosphatase/phosphodiesterase family member 6 [EC:3.1.4.-] (K08743)
  cardiolipin synthase (CMP-forming) [EC:2.7.8.41] (K08744)
  acid phosphatase (class A) [EC:3.1.3.2] (K09474)
  type II pantothenate kinase [EC:2.7.1.33] (K09680)
  acylglycerol kinase [EC:2.7.1.94] (K09881)
  deoxyadenosine kinase [EC:2.7.1.76] (K10353)
  nicotinamide/nicotinate riboside kinase [EC:2.7.1.22 2.7.1.173] (K10524)
  fructoselysine 6-kinase [EC:2.7.1.218] (K10710)
  O-phosphoseryl-tRNA(Sec) kinase [EC:2.7.1.164] (K10837)
  galactosamine PTS system EIIB component [EC:2.7.1.-] (K10984)
  galactosamine PTS system EIIC component (K10985)
  galactosamine PTS system EIID component (K10986)
  N-acetylmuramic acid PTS system EIICB component [EC:2.7.1.192] (K11192)
  fructose PTS system EIIA component [EC:2.7.1.202] (K11194)
  fructose PTS system EIIB component [EC:2.7.1.202] (K11195)
  fructose PTS system EIIC component (K11196)
  2-O-A-mannosyl-D-glycerate PTS system EIIABC component [EC:2.7.1.195] (K11200)
  LPPG:FO 2-phospho-L-lactate transferase [EC:2.7.8.28] (K11212)
  autoinducer-2 kinase [EC:2.7.1.189] (K11216)
  dehydrogluconokinase [EC:2.7.1.13] (K11441)
  fructose-1,6-bisphosphatase II / sedoheptulose-1,7-bisphosphatase [EC:3.1.3.11 3.1.3.37] (K11532)
  5'-nucleotidase / UDP-sugar diphosphatase [EC:3.1.3.5 3.6.1.45] (K11751)
  riboflavin kinase / FMN adenylyltransferase [EC:2.7.1.26 2.7.7.2] (K11753)
  glucose-1,6-bisphosphate synthase [EC:2.7.1.106] (K11809)
  sphingomyelin phosphodiesterase [EC:3.1.4.12] (K12350)
  sphingomyelin phosphodiesterase 2 [EC:3.1.4.12] (K12351)
  sphingomyelin phosphodiesterase 3 [EC:3.1.4.12] (K12352)
  sphingomyelin phosphodiesterase 4 [EC:3.1.4.12] (K12353)
  ectonucleotide pyrophosphatase/phosphodiesterase family member 7 [EC:3.1.4.12] (K12354)
  glucokinase [EC:2.7.1.2] (K12407)
  bifunctional UDP-N-acetylglucosamine 2-epimerase / N-acetylmannosamine kinase [EC:3.2.1.183 2.7.1.60] (K12409)
  puromycin biosynthesis protein Pur3 (K12634)
  KDO II ethanolaminephosphotransferase [EC:2.7.8.42] (K12975)
  mannosylfructose-6-phosphate phosphatase [EC:3.1.3.79] (K13086)
  pyridoxal phosphate phosphatase PHOSPHO2 [EC:3.1.3.74] (K13248)
  5''-phosphoribostamycin phosphatase [EC:3.1.3.88] (K13555)
  choline/ethanolamine phosphotransferase [EC:2.7.8.1 2.7.8.2] (K13644)
  dihydroneopterin aldolase / 2-amino-4-hydroxy-6-hydroxymethyldihydropteridine diphosphokinase / dihydropteroate synthase [EC:4.1.2.25 2.7.6.3 2.5.1.15] (K13939)
  dihydroneopterin aldolase / 2-amino-4-hydroxy-6-hydroxymethyldihydropteridine diphosphokinase [EC:4.1.2.25 2.7.6.3] (K13940)
  2-amino-4-hydroxy-6-hydroxymethyldihydropteridine diphosphokinase / dihydropteroate synthase [EC:2.7.6.3 2.5.1.15] (K13941)
  N-acetylmannosamine-6-phosphate 2-epimerase / N-acetylmannosamine kinase [EC:5.1.3.9 2.7.1.60] (K13967)
  hydroxymethylpyrimidine kinase / phosphomethylpyrimidine kinase / thiamine-phosphate diphosphorylase [EC:2.7.1.49 2.7.4.7 2.5.1.3] (K14153)
  thiamine-phosphate diphosphorylase / hydroxyethylthiazole kinase [EC:2.5.1.3 2.7.1.50] (K14154)
  choline/ethanolamine kinase [EC:2.7.1.32 2.7.1.82] (K14156)
  tartrate-resistant acid phosphatase type 5 [EC:3.1.3.2] (K14379)
  low molecular weight phosphotyrosine protein phosphatase [EC:3.1.3.2 3.1.3.48] (K14394)
  lysophosphatidic acid phosphatase type 6 [EC:3.1.3.2] (K14395)
  lysosomal acid phosphatase [EC:3.1.3.2] (K14410)
  deoxyguanosine kinase [EC:2.7.1.113] (K15518)
  deoxyadenosine/deoxycytidine kinase [EC:2.7.1.76 2.7.1.74] (K15519)
  phosphatidate phosphatase LPIN [EC:3.1.3.4] (K15728)
  acyclic sesquiterpene synthase [EC:4.2.3.49 4.2.3.47 3.1.7.6] (K15793)
  farnesol kinase [EC:2.7.1.216] (K15892)
  D-glycerate 3-kinase [EC:2.7.1.31] (K15918)
  kanosamine 6-kinase [EC:2.7.1.179] (K16018)
  trehalose 6-phosphate synthase/phosphatase [EC:2.4.1.15 3.1.3.12] (K16055)
  pseudouridine kinase [EC:2.7.1.83] (K16328)
  pseudouridylate synthase / pseudouridine kinase [EC:4.2.1.70 2.7.1.83] (K16330)
  diacylglycerol kinase (CTP) [EC:2.7.1.174] (K16368)
  6-phosphofructokinase 2 [EC:2.7.1.11] (K16370)
  phospholipase C / alpha-toxin [EC:3.1.4.3] (K16619)
  phospholipase D3/4 [EC:3.1.4.4] (K16860)
  CDP-diacylglycerol---serine O-phosphatidyltransferase [EC:2.7.8.8] (K17103)
  D-glucosaminate PTS system EIIA component [EC:2.7.1.203] (K17464)
  D-glucosaminate PTS system EIIB component [EC:2.7.1.203] (K17465)
  D-glucosaminate PTS system EIIC component (K17466)
  D-glucosaminate PTS system EIID component (K17467)
  glycoprotein-mannosyl O6-kinase [EC:2.7.1.183] (K17547)
  pseudouridine 5'-phosphatase [EC:3.1.3.96] (K17623)
  phospholipase D [EC:3.1.4.4] (K17717)
  2-dehydro-3-deoxyglucono/galactono-kinase [EC:2.7.1.178] (K18126)
  sulfofructose kinase [EC:2.7.1.184] (K18478)
  IMP and pyridine-specific 5'-nucleotidase [EC:3.1.3.99 3.1.3.-] (K18550)
  pyrimidine and pyridine-specific 5'-nucleotidase [EC:3.1.3.-] (K18551)
  4'-phosphopantetheine phosphatase [EC:3.1.3.110] (K18569)
  inositol-phosphate phosphatase / L-galactose 1-phosphate phosphatase / histidinol-phosphatase [EC:3.1.3.25 3.1.3.93 3.1.3.15] (K18649)
  kanosamine-6-phosphate phosphatase [EC:3.1.3.92] (K18654)
  glucosamine kinase [EC:2.7.1.8] (K18676)
  phytol kinase [EC:2.7.1.182] (K18678)
  mevalonate-3-phosphate-5-kinase [EC:2.7.1.186] (K18690)
  diacylglycerol diphosphate phosphatase / phosphatidate phosphatase [EC:3.6.1.75 3.1.3.4] (K18693)
  phosphatidylglycerol phospholipase C [EC:3.1.4.-] (K18694)
  glycerophosphocholine phosphodiesterase GPCPD1 [EC:3.1.4.2] (K18695)
  glycerophosphodiester phosphodiesterase [EC:3.1.4.46] (K18696)
  phosphatidylglycerophosphatase C [EC:3.1.3.27] (K18697)
  lipoteichoic acid synthase [EC:2.7.8.20] (K19005)
  phosphatidylinositol phospholipase C, eta [EC:3.1.4.11] (K19006)
  phosphoglycolate phosphatase [EC:3.1.3.18 3.1.3.48] (K19269)
  mannitol-1-/sugar-/sorbitol-6-phosphatase [EC:3.1.3.22 3.1.3.23 3.1.3.50] (K19270)
  prostatic acid phosphatase [EC:3.1.3.2 3.1.3.5] (K19283)
  archaetidylserine synthase [EC:2.7.8.38] (K19665)
  5'-nucleotidase [EC:3.1.3.5] (K19970)
  acarbose 7IV-phosphotransferase [EC:2.7.1.187] (K19978)
  2-epi-5-epi-valiolone 7-kinase [EC:2.7.1.188] (K19979)
  maltose PTS system EIICB or EIICBA component [EC:2.7.1.208] (K20108)
  galactose PTS system EIIA component [EC:2.7.1.204] (K20112)
  galactose PTS system EIIB component [EC:2.7.1.204] (K20113)
  galactose PTS system EIIC component (K20114)
  glucose PTS system EIICBA or EIICB component [EC:2.7.1.199] (K20118)
  C7-cyclitol 7-kinase [EC:2.7.1.214] (K20433)
  validoxylamine A 7'-phosphate phosphatase [EC:3.1.3.101] (K20437)
  salbostatin 6'-phosphate phosphatase [EC:3.1.3.-] (K20440)
  phosphatase [EC:3.1.3.-] (K20581)
  FMN hydrolase / 5-amino-6-(5-phospho-D-ribitylamino)uracil phosphatase [EC:3.1.3.102 3.1.3.104] (K20860)
  FMN hydrolase / 5-amino-6-(5-phospho-D-ribitylamino)uracil phosphatase [EC:3.1.3.102 3.1.3.104] (K20861)
  FMN hydrolase / 5-amino-6-(5-phospho-D-ribitylamino)uracil phosphatase [EC:3.1.3.102 3.1.3.104] (K20862)
  GMP/IMP 5'-nucleotidase [EC:3.1.3.-] (K20881)
  riboflavin kinase / FMN hydrolase [EC:2.7.1.26 3.1.3.102] (K20884)
  D-erythrulose 4-kinase [EC:2.7.1.210] (K20902)
  geranyl diphosphate diphosphatase [EC:3.1.7.11] (K20979)
  farnesyl diphosphate phosphatase [EC:3.1.3.-] (K21013)
  3-deoxy-D-glycero-D-galacto-nononate 9-phosphatase [EC:3.1.3.103] (K21055)
  alpha-D-ribose-1-phosphate 5-kinase (ADP) [EC:2.7.1.212] (K21056)
  cytidine kinase [EC:2.7.1.213] (K21057)
  5-amino-6-(5-phospho-D-ribitylamino)uracil phosphatase [EC:3.1.3.104] (K21063)
  5-amino-6-(5-phospho-D-ribitylamino)uracil phosphatase [EC:3.1.3.104] (K21064)
  ATP-dependent phosphofructokinase / diphosphate-dependent phosphofructokinase [EC:2.7.1.11 2.7.1.90] (K21071)
  hydroxymethylpyrimidine kinase / phosphomethylpyrimidine kinase / thiamine-phosphate diphosphorylase [EC:2.7.1.49 2.7.4.7 2.5.1.3] (K21219)
  phosphoethanolamine/phosphocholine phosphatase [EC:3.1.3.75] (K21830)
  3-dehydrotetronate 4-kinase [EC:2.7.1.217] (K21948)
  nucleoside kinase [EC:2.7.1.73 2.7.1.213 2.7.1.-] (K22026)
  D-threonate/D-erythronate kinase [EC:2.7.1.219 2.7.1.220] (K22129)
  phosphoglycolate phosphatase [EC:3.1.3.18] (K22223)
  N-acetyl-D-muramate 6-phosphate phosphatase [EC:3.1.3.105] (K22292)
  phosphoserine phosphatase [EC:3.1.3.3] (K22305)
  ribonuclease H / adenosylcobalamin/alpha-ribazole phosphatase [EC:3.1.26.4 3.1.3.73] (K22316)
  lysophospholipase D [EC:3.1.4.39] (K22387)
  ceramide phosphoethanolamine synthase / phosphatidylethanolamine phospholipase C [EC:2.7.8.48 3.1.4.62] (K22697)
  thiamine phosphate phosphatase / amino-HMP aminohydrolase [EC:3.1.3.100 3.5.99.-] (K22911)
  5-amino-6-(5-phospho-D-ribitylamino)uracil phosphatase [EC:3.1.3.104] (K22912)
  aminoimidazole riboside kinase [EC:2.7.1.223] (K23147)
  L-serine kinase (ADP) [EC:2.7.1.226] (K23370)
  L-serine kinase (ATP) / ParB family transcriptional regulator, heme-responsive regulator [EC:2.7.1.225] (K23371)
  dihydrosphingosine 1-phosphate phosphatase [EC:3.1.3.-] (K23451)
  repressible acid phosphatase [EC:3.1.3.2] (K23458)
  2-lysophosphatidate phosphatase [EC:3.1.3.106] (K23736)
  2-lysophosphatidate phosphatase [EC:3.1.3.106] (K23737)
  6-phosphofructokinase [EC:2.7.1.11] (K24182)
  (DL)-glycerol-3-phosphatase [EC:3.1.3.21] (K24189)
  mannitol-1-/sugar-/sorbitol-6-/2-deoxyglucose-6-phosphatase [EC:3.1.3.22 3.1.3.23 3.1.3.50 3.1.3.68] (K24204)
  7-methylguanosine nucleotidase [EC:3.1.3.91] (K24242)
  glucokinase [EC:2.7.1.2] (K25026)
  gluconokinase [EC:2.7.1.12] (K25031)
  pyrimidine 5'-nucleotidase [EC:3.1.3.-] (K25434)
  phosphoserine phosphatase [EC:3.1.3.3] (K25528)
  deoxyguanosine kinase [EC:2.7.1.113] (K25641)
  choline kinase [EC:2.7.1.32] (K25657)
  mannose PTS system EIIBCA component [EC:2.7.1.191] (K25814)
  alpha-D-ribose-1-phosphate 5-kinase (ATP) [EC:2.7.1.239] (K26208)
  ribulose-1,5-bisphosphate 5-phosphatase [EC:3.1.3.109] (K26210)
  ceramide phosphoethanolamine synthase [EC:2.7.8.48] (K26283)
  ketohexokinase [EC:2.7.1.3] (K27475)
  phosphoglycolate phosphatase [EC:3.1.3.18] (K28203)
  N-acetylglucosamine kinase [EC:2.7.1.59] (K28207)
  N-acetylmuramate/N-acetylglucosamine kinase [EC:2.7.1.- 2.7.1.59] (K28208)
  phosphoribulokinase [EC:2.7.1.19] (K28462)
  deoxyribokinase [EC:2.7.1.229] (K28747)
  glycerone kinase [EC:2.7.1.29] (K28825)
  histidinol-phosphatase [EC:3.1.3.15] (K28842)
  fructose-bisphosphatase [EC:3.1.3.11] (K28849)
  pyridoxal phosphatase [EC:3.1.3.74] (K28853)
  sugar-phosphatase / pyridoxal phosphatase [EC:3.1.3.23 3.1.3.74] (K28854)
  glycerophosphocholine phosphodiesterase [EC:3.1.4.2] (K28873)
  sphingomyelin phosphodiesterase [EC:3.1.4.12] (K28874)
  2-dehydro-3-deoxyglucono/galactono-kinase [EC:2.7.1.178 2.7.1.58] (K28886)
